# PFKFB4
Organism: Homo sapiens
Modification: phosphorylation
Protein name: 6-phosphofructo-2-kinase/fructose-2,6-bisphosphatase 4

Substrates and sites (the sources may list a subunit or partner of the modifying enzyme):
1. NCOA3: Ser857 [REACH, RLIMS-P, SIGNOR, Sparser; PMID 29615789, 29930302, 32582032, 35056904]